Organism: Bacillus subtilis 168
Source: CoryneRegNet 7

Targets (1):
Operon starting at BSU_27070
  - levD (BSU_27070), phosphotransferase system (PTS) fructose-specific enzyme IIA component: site TATGAACCTGTATTAAATGGAACACCATTTTAATACAGGTTTA and AAGTGTTTCAACAACAAATTGCTA, experimental (DBTBS), PMID 1900939, 8057358

Regulon: levR regulon
Regulator gene: BSU_27080, transcriptional regulator (NifA/NtrC family)
